Leucyl-tRNA synthetase (leuS, PA3987); also called Leucine--tRNA ligase, LeuRS

Organism: Pseudomonas aeruginosa PAO1
Location: Cytoplasm
General function: Involved in nucleotide binding
Specific function: ATP + L-leucine + tRNA(Leu) = AMP + diphosphate + L-leucyl-tRNA(Leu)

Reactions:
Adenosine triphosphate + L-Leucine + tRNA(Leu) <=> Adenosine monophosphate + Pyrophosphate + L-Leucyl-tRNA
L-Leucine + Adenosine triphosphate + Hydrogen ion + tRNA(Leu) => Adenosine monophosphate + Pyrophosphate + L-Leucyl-tRNA(Leu)
a tRNAleu + L-leucine + ATP + H+ => an L-leucyl-[tRNAleu] + AMP + diphosphate

Pathways:
Aminoacyl-tRNA biosynthesis (pae00970); Valine, leucine and isoleucine biosynthesis (pae00290)

Metabolites:
Adenosine monophosphate; Adenosine triphosphate; Hydrogen ion; L-Leucine; Pyrophosphate

Gene Ontology:
Component: cell part; cytoplasm; intracellular part
Function: adenyl nucleotide binding; adenyl ribonucleotide binding; aminoacyl-tRNA ligase activity; ATP binding; binding; catalytic activity; leucine-tRNA ligase activity; ligase activity; ligase activity, forming aminoacyl-tRNA and related compounds; ligase activity, forming carbon-oxygen bonds; nucleoside binding; nucleotide binding; purine nucleoside binding
Process: biosynthetic process; cellular macromolecule biosynthetic process; cellular macromolecule metabolic process; leucyl-tRNA aminoacylation; macromolecule biosynthetic process; macromolecule metabolic process; metabolic process; ncRNA metabolic process; RNA metabolic process; translation; tRNA aminoacylation; tRNA aminoacylation for protein translation; tRNA metabolic process